Pathway figure: QUE biosynthetic pathway (ChemDraw® v
Paper: Recent Advances in Nanoformulations for Quercetin Delivery. Ekaterina-Michaela Tomou, et al. Pharmaceutics. 2023 Jun;15(6). PMC10302355, F3

Caption: QUE biosynthetic pathway (ChemDraw® v.16.0 software). (a) Schematic biosynthesis mechanism from L-phenylalanine to the flavanone, naringenin. Naringenin structure is marked with a yellow colour box. (b) Schematic biosynthesis mechanism from naringenin to QUE. Its structure is marked with an orange colour box. Abbreviations of the involved catalytic enzymes are shown
